Operon: proK
Species: Escherichia coli K-12 MG1655
Database: RegulonDB 14.5
Location: 3708616-3708692, reverse strand
Promoter sequences: the transcription start is the capital letter

Genes in order:
1. proK (b3545): tRNA-Pro(CGG)

Transcription units:
- proK, from promoter proKp (sigma70), start -2 from proK, sequence aggcattttgctattaagggattgacgagggcgtatctgcgcagtaagatgcgccccgcaTtcggtgattggcgcagcctg; activated by Fis; ends at a mapped terminator. Weak evidence.
